Organism: Homo sapiens

## Subunits
Transcription initiation factor IIA subunit 1 (GTF2A1, UniProt P52655). TFIIA is a component of the transcription machinery of RNA polymerase II and plays an important role in transcriptional activation. TFIIA in a complex with TBP mediates transcriptional activity.
Transcription initiation factor IIA subunit 2 (GTF2A2, UniProt P52657). TFIIA is a component of the transcription machinery of RNA polymerase II and plays an important role in transcriptional activation. TFIIA in a complex with TBP mediates transcriptional activity.
Transcription initiation factor TFIID subunit 1 (TAF1, UniProt P21675), EC 2.3.1.48; 2.7.11.1. Largest component and core scaffold of the TFIID basal transcription factor complex. Contains novel N- and C-terminal Ser/Thr kinase domains which can autophosphorylate or transphosphorylate other transcription factors. Phosphorylates TP53 on 'Thr-55' which leads to MDM2-mediated degradation of TP53. Phosphorylates GTF2A1 and GTF2F1 on Ser residues. Possesses DNA- binding activity. Essential for progression of the G1 phase of the cell cycle
Transcription initiation factor TFIID subunit 10 (TAF10, UniProt Q12962). TAFs are components of the transcription factor IID (TFIID) complex, PCAF histone acetylase complex and TBP-free TAFII complex (TFTC). TIIFD is a multimeric protein complex that plays a central role in mediating promoter responses to various activators and repressors.
Transcription initiation factor TFIID subunit 11 (TAF11, UniProt Q15544). Core TAFII present in both of the previously described TFIID species which either lack or contain TAFII30 (TFIID alpha and TFIID beta respectively).
Transcription initiation factor TFIID subunit 12 (TAF12, UniProt Q16514). TAFs are components of the transcription factor IID (TFIID) complex, PCAF histone acetylase complex and TBP-free TAFII complex (TFTC). TAFs components-TIIFD are essential for mediating regulation of RNA polymerase transcription.
Transcription initiation factor TFIID subunit 13 (TAF13, UniProt Q15543). TFIID beta-specific TAFII.
Transcription initiation factor TFIID subunit 2 (TAF2, UniProt Q6P1X5). Transcription factor TFIID is one of the general factors required for accurate and regulated initiation by RNA polymerase II. TFIID is a multimeric protein complex that plays a central role in mediating promoter responses to various activators and repressors. It requires core promoter-specific cofactors for productive transcription stimulation. TAF2 stabilizes TFIID binding to core promoter.
Transcription initiation factor TFIID subunit 3 (TAF3, UniProt Q5VWG9). Transcription factor TFIID is one of the general factors required for accurate and regulated initiation by RNA polymerase II. TFIID is a multimeric protein complex that plays a central role in mediating promoter responses to various activators and repressors. Required in complex with TBPL2 for the differentiation of myoblasts into myocytes. The complex replaces TFIID at specific promoters at an early stage in the differentiation process.
Transcription initiation factor TFIID subunit 4 (TAF4, UniProt O00268). Makes part of TFIID is a multimeric protein complex that plays a central role in mediating promoter responses to various activators and repressors. Potentiates transcriptional activation by the AF-2S of the retinoic acid, vitamin D3 and thyroid hormone
Transcription initiation factor TFIID subunit 5 (TAF5, UniProt Q15542). TAFs are components of the transcription factor IID (TFIID) complex, PCAF histone acetylase complex and TBP-free TAFII complex (TFTC). TAFs components-TIIFD are essential for mediating regulation of RNA polymerase transcription. TAF5/TAFII100 interacts strongly with the histone H4-related TAF6/TAFII80 and the histone H3-related TAF9/TAFII31, as well as a stable complex comprised of both TAF5/TAFII80 and TAF6/TAFII31. Apparently weaker interactions of TAF5/TAFII100 with TBP, TAF1/TAFII250, TAF11/TAFII28, and TAF12/TAFII20, but not TAF7/TAFII55, also have been observed.
Transcription initiation factor TFIID subunit 6 (TAF6, UniProt P49848). TAFs are components of the transcription factor IID (TFIID) complex, PCAF histone acetylase complex and TBP-free TAFII complex (TFTC). TIIFD is multimeric protein complex that plays a central role in mediating promoter responses to various activators and repressors.
Transcription initiation factor TFIID subunit 7 (TAF7, UniProt Q15545). Functions as a component of the DNA-binding general transcription factor complex TFIID, a multimeric protein complex that plays a central role in mediating promoter responses to various activators and repressors. Present in both of the previously described TFIID species which either lack or contain TAFII30 (TFIID alpha and TFIID beta respectively).
Transcription initiation factor TFIID subunit 9 (TAF9, UniProt Q16594). Essential for cell viability. TAF9 and TAF9B are involved in transcriptional activation as well as repression of distinct but overlapping sets of genes. May have a role in gene regulation associated with apoptosis. TAFs are components of the transcription factor IID (TFIID) complex, the TBP-free TAFII complex (TFTC), the PCAF histone acetylase complex and the STAGA transcription coactivator-HAT complex. TFIID or TFTC are essential for the regulation of RNA polymerase II-mediated transcription.
TATA-box-binding protein (TBP, UniProt P20226). General transcription factor that functions at the core of the DNA-binding multiprotein factor TFIID. Binding of TFIID to the TATA box is the initial transcriptional step of the pre-initiation complex (PIC), playing a role in the activation of eukaryotic genes transcribed by RNA polymerase II. Component of the transcription factor SL1/TIF-IB complex, which is involved in the assembly of the PIC (preinitiation complex) during RNA polymerase I-dependent transcription. The rate of PIC formation probably is primarily dependent on the rate of association of SL1 with the rDNA promoter. SL1 is involved in stabilization of nucleolar transcription factor 1/UBTF on rDNA.

Enzyme or complex: DA complex